Regulation of embryonic stem cell self-renewal and pluripotency by leukaemia inhibitory factor
Regulation of embryonic stem cell self-renewal and pluripotency by leukaemia inhibitory factor. Hiroyuki Hirai, et al. Biochem J. ;438(1):11-23. PMC3418323, F2

. LIF/JAK/STAT3 signalling pathway.

Candidate Homo sapiens genes, from OCR of the figure and alias matching: LIF, JAK1, STAT3
